Pentose and glucuronate interconversions in Corynebacterium striatum
Subsystem of iCstr1197FB23 (BioModels MODEL2304270003), a genome-scale metabolic model of Corynebacterium striatum. It holds 2 reactions and 2 genes.

1. UTP-glucose-1-phosphate uridylyltransferase (irreversible) (GALUi), EC 2.7.7.64, 2.7.7.9
   D-Glucose 1-phosphate + H+ + UTP → Diphosphate + UDPglucose  (default)
   Genes: I6J27_11830

2. Ribulose 5-phosphate 3-epimerase (RPE), EC 5.1.3.1
   D-Ribulose 5-phosphate ⇌ D-Xylulose 5-phosphate  (default)
   Genes: I6J27_09910